Reaction class: C1b-C1c:*-O1a:C1c+C1c-C1c+C1c
KEGG reaction class RC02078 (atom-type changes at the reaction centre, the different atoms and the matched atoms)

Substrate-product pairs
  Cathasterone / Teasterone
  22alpha-Hydroxy-campesterol / (22R,23R)-22,23-Dihydroxycampesterol
  (22S)-22-Hydroxycampest-4-en-3-one / (22R,23R)-22,23-Dihydroxy-campest-4-en-3-one
  22alpha-Hydroxy-5alpha-campestan-3-one / 3-Dehydro-6-deoxoteasterone
  6-Deoxocathasterone / 6-Deoxoteasterone
  6-Deoxotyphasterol / 3-epi-6-Deoxocathasterone

Reactions
  Cathasterone + Oxygen + Reduced acceptor <=> Teasterone + H2O + Acceptor (R07431)
  6-Deoxocathasterone + Oxygen <=> 6-Deoxoteasterone + H2O (R07448)
  22alpha-Hydroxy-campesterol + [Reduced NADPH---hemoprotein reductase] + Oxygen <=> (22R,23R)-22,23-Dihydroxycampesterol + [Oxidized NADPH---hemoprotein reductase] + H2O (R07786)
  (22S)-22-Hydroxycampest-4-en-3-one + [Reduced NADPH---hemoprotein reductase] + Oxygen <=> (22R,23R)-22,23-Dihydroxy-campest-4-en-3-one + [Oxidized NADPH---hemoprotein reductase] + H2O (R07787)
  22alpha-Hydroxy-5alpha-campestan-3-one + [Reduced NADPH---hemoprotein reductase] + Oxygen <=> 3-Dehydro-6-deoxoteasterone + [Oxidized NADPH---hemoprotein reductase] + H2O (R07791)
  3-epi-6-Deoxocathasterone + [Reduced NADPH---hemoprotein reductase] + Oxygen <=> 6-Deoxotyphasterol + [Oxidized NADPH---hemoprotein reductase] + H2O (R07792)

Pathways
  Brassinosteroid biosynthesis (rn00905)
  Metabolic pathways (rn01100)
  Biosynthesis of secondary metabolites (rn01110)

Orthologs
  3-epi-6-deoxocathasterone 23-monooxygenase [EC:1.14.14.147] (K12637)
  3-epi-6-deoxocathasterone 23-monooxygenase [EC:1.14.14.147] (K12638)
